Pathway figure: Mechanism leading to CRS and ICANS and potential role of IL-1 blockade
Paper: Therapeutic Strategies for Targeting IL-1 in Cancer. Adrian Gottschlich, et al. Cancers (Basel). 2021 Feb;13(3):477. PMC7865618, F3
Possible Homo sapiens genes, matched automatically to the figure's text: CD40, IFNG, VWF
Possible Mus musculus genes, matched automatically to the figure's text: Cd40, Ifng, Vwf

Caption: Mechanism leading to CRS and ICANS and potential role of IL-1 blockade. Activated CAR T cells induce cytokine production from myeloid cells through different mechanism: (1) direct interactions between CD40-expressing myeloid cells and CD40L+ T cells or (2) indirect interactions via secretion of proinflammatory cytokines (e.g., GM-CSF, TNFα, IFNγ). Activated myeloid cells produce high amounts of cytokines such as IL-1 and IL-6, which subsequently activate endothelial cells and disrupt vascular integrity. Endothelial cell-derived mediators (e.g., Ang-2 and vWF) can further stimulate endothelial cells, increase permeability and induce coagulopathy. IL-1-receptor antagonists are under investigation to inhibit the IL-1–IL-6 pathway. CRS, cytokine release syndrome; GM-CSF, granulocyte macrophage-colony stimulating factor; ICANS, immune effector cell-associated neurotoxicity; TNFα, tumor necrosis factor alpha, IFNγ, interferon gamma; IL-1Ra, IL-1 receptor antagonist; Ang-2, angiopoietin-2; vWF, von Willebrand factor.
